control of skeletal myogenesis by hdac and calcium/calmodulin-dependent kinase (camk)
Signed pathway graph from BioCarta. Organism: Homo sapiens.

- AVP activates or gives rise to (+) Ca2+
- CaM/Ca ++ is a complex of CaM, Ca2+
- CaM/Ca ++ activates or gives rise to (+) CABIN1
- MAPK14 activates or gives rise to (+) MEF2/MYOD
- PI3K activates or gives rise to (+) PIP3
- PIP2 activates or gives rise to (+) PIP3
- PIP3 activates or gives rise to (+) PDPK1
- PDPK1 activates or gives rise to (+) AKT1
- AKT1 activates or gives rise to (+) MEF2/MYOD
- HDAC5 is released or formed from CaMKI/CaM/Ca ++, HDAC5/MEF2
- HDAC5 activates or gives rise to (+) HDAC5
- 14-3-3/HDAC5 is a complex of YWHAH, HDAC5
- HDAC5/MEF2 is a complex of MEF2, HDAC5
- MEF2 is released or formed from HDAC5/MEF2
- MEF2/MYOD is a complex of CABIN1, MYOD1, MEF2

Genes (10): AKT1, AVP, CABIN1, CALM3, HDAC5, MAPK14, MEF2A, MYOD1, PDPK1, YWHAH